Metabolic reprograming of LPS-stimulated human lung macrophages involves tryptophan metabolism and the aspartate-arginosuccinate shunt
Metabolic reprograming of LPS-stimulated human lung macrophages involves tryptophan metabolism and the aspartate-arginosuccinate shunt. Fanta Fall, et al. PLoS One. 2020;15(4):e0230813. PMC7141605, F3

Nodes that are significantly enriched in the pathway are fully colored and larger than non-enriched nodes. Pathway analysis was performed with MetaboAnalyst.

Candidate Homo sapiens genes, from OCR of the figure and alias matching: TP63
